Pathway: glycolysis
Organism: Entamoeba histolytica (strain ATCC 30459 / HM-1:IMSS / ABRM)

Class: Carbohydrate degradation

Sub-pathway: D-glyceraldehyde 3-phosphate and glycerone phosphate from D-glucose
Step 3 of 4: Pyrophosphate--fructose 6-phosphate 1-phosphotransferase, gene EHI_000730, UniProt C4LZC2, EC 2.7.1.90
  beta-D-fructose 6-phosphate + diphosphate = beta-D-fructose 1,6-bisphosphate + phosphate + H(+) [RHEA:13613] PMID:178659, PMID:4372217, PMID:9445396
  Cofactors: Mg(2+), Mn(2+)
  Regulation: Non-allosteric. Competitively inhibited by PPi, Pi and fructose 1,6-bisphosphate.
  Location: Cytoplasm
  Evidence for the pathway: by sequence model
Step 3 of 4: ATP-dependent 6-phosphofructokinase, gene PPi-PFK, UniProt Q27651, EC 2.7.1.11
  beta-D-fructose 6-phosphate + ATP = beta-D-fructose 1,6-bisphosphate + ADP + H(+) [RHEA:16109]
  Cofactors: Mg(2+)
  Regulation: Activated by nucleoside triphosphates. Inhibited by phosphoenolpyruvate. EDTA and biphosphonates play the role of inhibitors of kinase activity.
  Location: Cytoplasm
  Evidence for the pathway: by sequence model

Sub-pathway: D-glyceraldehyde 3-phosphate from glycerone phosphate
Step 1 of 1: Triosephosphate isomerase, gene TPI, UniProt O02611, EC 5.3.1.1
  D-glyceraldehyde 3-phosphate => dihydroxyacetone phosphate [RHEA:18585] PMID:12270704, PMID:9249046
  Function: Catalyzes the interconversion of glyceraldehyde 3-phosphate and dihydroxyacetone phosphate in the glycolytic and gluconeogenic pathways.
  Evidence for the pathway: curator inference (PMID:12270704, PMID:9249046)

Sub-pathway: pyruvate from D-glyceraldehyde 3-phosphate
Step 4 of 5: Enolase 1, gene ENO, UniProt P51555, EC 4.2.1.11
  (2R)-2-phosphoglycerate <=> phosphoenolpyruvate + H2O [RHEA:10164] PMID:15794763
  Cofactors: Mg(2+)
  Location: Cytoplasm. Nucleus
  Function: Glycolytic enzyme that catalyzes the conversion of 2-phosphoglycerate to phosphoenolpyruvate (PubMed:15794763). Inhibits tRNA methyltransferase METH catalytic activity in the absence of 2-phosphoglycerate (PubMed:20174608).
  Evidence for the pathway: experimental (PMID:15794763)
